MNXR111285: R07692

Reaction: pyruvate + 3-Hydroxy-2-naphthoate = 4-(3-Hydroxy-2-naphthyl)-2-oxobut-3-enoic acid + 2 H2O
Not balanced or not checked.

The same reaction in each source database:
- KEGG R07692: 4-(3-Hydroxy-2-naphthyl)-2-oxobut-3-enoic acid + 2 H2O <=> 3-Hydroxy-2-naphthoate + Pyruvate
- ModelSEED rxn07506 (R07692): 2 H2O + 4-(3-Hydroxy-2-naphthyl)-2-oxobut-3-enoic acid = Pyruvate + 3 H+ + 3-Hydroxy-2-naphthoate
